DYNC1H1: innate immunity interactions
Curated in InnateDB. Organism: Homo sapiens.

ADRB2 physically associates with DYNC1H1 (physical association). coimmunoprecipitation, epithelial cell, embryonic kidney cell line, PMID 23798571
BMI1 physically associates with DYNC1H1 (physical association). coimmunoprecipitation, epithelial cell, prostate gland, PMID 24457600
RNF2 (RING1B) physically associates with DYNC1H1 (physical association). anti bait coimmunoprecipitation, epithelial cell, prostate gland, PMID 24457600